Compound: beta-1,2,3,4,5,6-Hexachlorocyclohexane
KEGG compound C06988
Also called: beta-Hexachlorocyclohexane; beta-BHC; beta-Lindane

Properties:
- Formula: C6H6Cl6
- Exact mass: 287.8601
- Mol weight: 290.82

Reactions:
- beta-1,2,3,4,5,6-Hexachlorocyclohexane <=> delta-3,4,5,6-Tetrachlorocyclohexene + 2 Cl- (R05533)
- beta-1,2,3,4,5,6-Hexachlorocyclohexane + H2O <=> beta-2,3,4,5,6-Pentachlorocyclohexanol + Hydrochloric acid (R07669, EC 3.8.1.5)

Pathways:
- Chlorocyclohexane and chlorobenzene degradation (map00361)
- Microbial metabolism in diverse environments (map01120)

Cross-references:
- CAS: 319-85-7
- PubChem: 9201
- NIKKAJI: J5.146B
